Category: MKS complex
Organism: Homo sapiens
Source: HGNC, mainclass

Members (9):
1. B9D1, B9D2, CC2D2A, CEP290, MKS1, TCTN1, TCTN2, TMEM231, TMEM67